Organism: Bacillus cereus (strain 03BB102)

Sub-pathway: sn-glycerol 3-phosphate from glycerol
Step 1 of 1: Glycerol kinase, gene glpK (BCA_1064), UniProt C1EKE4, EC 2.7.1.30
  glycerol + ATP = sn-glycerol 3-phosphate + ADP + H(+) [RHEA:21644]
  Regulation: Activated by phosphorylation and inhibited by fructose 1,6-bisphosphate (FBP).
  Function: Key enzyme in the regulation of glycerol uptake and metabolism. Catalyzes the phosphorylation of glycerol to yield sn-glycerol 3-phosphate.
  Evidence for the pathway: by sequence model

Pathway: glycerol degradation via glycerol kinase pathway (polyol metabolism) in Bacillus cereus (strain 03BB102).
